Organism: Homo sapiens
Category: Metabolic

Proteins:
Cytochrome P450 3A4 (CYP3A4, P08684)

Compounds and other labels in the diagram:
Liver; Pipecuronium

Description:
Metabolites of Pipecuronium are predicted with biotransformer.

References:
PMID 35536252

Pathway: Pipecuronium Predicted Metabolism Pathway new (PW176118)